# (S)-2,3-Epoxysqualene <=> Euphol
KEGG reaction R08376

Equation
(S)-2,3-Epoxysqualene <=> Euphol

Compounds
- (S)-2,3-Epoxysqualene (C01054, C30H50O)
- Euphol (C08624, C30H50O)

Substrate-product pairs
- (S)-2,3-Epoxysqualene / Euphol (RC00874)

Pathways
- Biosynthesis of various alkaloids (map00996)

Comment
- possibly similar to R03199
